Malonyl-acp-methyl-ester (cpd36635) in ModelSEED biochemistry

formula C18H30N3O11PR2S, charge 0; SMILES *[NH2+][C@@H](COP(=O)([O-])OCC(C)(C)[C@@H](O)C(=O)NCCC(=O)NCCSC(=O)CC(=O)OC)C(*)=O

Synonyms: O-[S-(methoxycarbonylacetyl)pantetheine-4'-phosphoryl]-L-serine(1-) residue; a malonyl-[acp] methyl ester; a malonyl-[acyl-carrier protein] methyl ester; malonyl-pantetheine-4-phosphorylserine methyl ester residue

MetaCyc Malonyl-acp-methyl-ester; ChEBI 78845

Formed in:
- S-Adenosyl-L-methionine + Malonyl-acyl-carrierprotein- <=> S-Adenosyl-homocysteine + Malonyl-acp-methyl-ester (rxn41452, EC 2.1.1.197)
Consumed in:
- Malonyl-acyl-carrierprotein- + Malonyl-acp-methyl-ester <=> CO2 + ACP + 3-Ketoglutaryl-ACP-methyl-ester (rxn47768)